Valpromide (INN)
KEGG drug D02766
Also called: Depamide (TN)

Properties
Formula: C8H17NO
Exact mass: 143.1310
Mol weight: 143.23

Efficacy
Antiepileptic

Class
Neuropsychiatric agent
DG03199  Antiepileptic agent
DG02035  Fatty acid antiepileptic

Classification
Anatomical Therapeutic Chemical (ATC) classification > N NERVOUS SYSTEM > N03 ANTIEPILEPTICS > N03A ANTIEPILEPTICS > N03AG Fatty acid derivatives > N03AG02 Valpromide
Drug groups > Neuropsychiatric agent > DG03199  Antiepileptic agent > DG02035  Fatty acid antiepileptic

Comment
Fatty acid derivative
ATC code: N03AG02

Cross-references
CAS: 2430-27-5
PubChem: 17396924
ChEBI: 74562
PDB-CCD: VPR[PDBj]
LigandBox: D02766
J-GLOBAL: J7.891C
